Relations of Homo sapiens PLAC9P1 in Comparative Toxicogenomics Database, through Pathway Commons

PLAC9P1 is affected by benzo[a]pyrene [PMID 27901495].